probable cytochrome c (PA2482)

Organism: Pseudomonas aeruginosa PAO1
Location: Periplasmic
Specific function: iron ion binding, electron carrier activity, heme binding

Gene Ontology:
Component: periplasmic space
Function: iron ion binding; electron carrier activity; heme binding